Pathway figure: Metabolic pathways that generate AcP
Paper: Mechanisms, Detection, and Relevance of Protein Acetylation in Prokaryotes. D. G. Christensen, et al. mBio. 2019 Mar-Apr;10(2):e02708-18. PMC6456759, F3
Candidate Homo sapiens genes, from OCR of the figure and alias matching: NDUFAB1, PTCRA, MAEA

Caption: Metabolic pathways that generate AcP. (A) The EMP pathway produces pyruvate, which is converted to AcCoA. AcCoA can be fermented as acetate via the Pta-AckA pathway, through which AcP is made as an intermediate. In E. coli and other bacteria, PoxB (pyruvate oxidase) is expressed in stationary phase and directly converts pyruvate to acetate. Alternatively, in Streptococcus pneumoniae and other bacteria, SpxB (pyruvate oxidase) instead converts pyruvate to AcP. (B) The heterolactic acid pathway found in some lactic acid bacteria uses a phosphoketolase (EC 4.1.29) that cleaves xylulose-5-phosphate into glyceraldehyde-3-phosphate and AcP, which can be converted to ethanol or acetate. (C) The Bifidobacterium shunt generates AcP in two separate reactions with the bifunctional phosphoketolase XFP.
